Generation and transport of LCACs under physiological and pathophysiological conditions
Acylcarnitines—old actors auditioning for new roles in metabolic physiology. Colin S. McCoin, et al. Nat Rev Endocrinol. ;11(10):617-625. PMC4966159, F1

Generation and transport of LCACs under physiological and pathophysiological conditions. CPT1 facilitates transesterification of a cytosolic carnitine molecule to LCFA-CoA, yielding LCAC plus free cytosolic CoASH. LCACs are transported across the mitochondrial membranes via CAC, where CPT2 catalyzes re-esterification to generate LCFA-CoA plus free carnitine. LCFA-CoA undergoes β-oxidation to generate reducing equivalents (acetyl-CoA, NADH and FADH2) required for energy generation via the TCA cycle and the ETC. Upstream acyl-CoA intermediates accumulate if fuel delivery exceeds energy generation capacity. Under these conditions, intermediates are converted to ketones, acetyl-carnitine or acetate. LCFA-CoA is retroconverted to LCAC and transported out of mitochondria and ultimately, the cell. FAODs arising from defects in key enzymes (e.g. CPT2, TFP and VLCAD) are characterized by the accumulation of LCACs and reduced ketogenesis. Inset: Primary enzymes involved in long-chain fatty acid metabolism. Abbreviations: CAC, carnitine–acylcarnitine translocase; CoA, coenzyme A; CoASH, coenzyme A with sulfhydryl functional group; CPT, carnitine 0-palmitoyltransferase; ETC, electron transport chain; FAOD, fatty acid oxidation disorder; LCAC, long-chain acylcarnitine; LCFA, long-chain fatty acid; TCA, tricarboxylic acid; TFP, trifunctional protein; VLCAD, very long-chain acyl-CoA dehydrogenase. Inset pathway figure, modified, courtesy of J. Vockley (University of Pittsburgh, PA, USA).
